*Glycerophospholipid metabolism in Trypanosoma cruzi Dm28c
Subsystem of iIS312, a genome-scale metabolic model of Trypanosoma cruzi Dm28c. It holds 23 reactions and 20 genes.

- ATP C10H12N5O13P3 + (R)-Glycerate ⇌ 3-Phospho-D-glycerate + ADP C10H12N5O10P2 + H+ in the cytosol. Glycerate kinase (EC 2.7.1.31), encoded by TCDM_06036.
- 0.01 1 2 Diacylglycerol L major + ATP C10H12N5O13P3 → ADP C10H12N5O10P2 + H+ + 0.01 Phosphatidate in the mitochondria. Diacylglycerol kinase (L. major), encoded by TCDM_03858 or TCDM_06500.
- CTP + H+ + 0.01 Phosphatidate → 0.01 CDP diacylglycerol L major + Diphosphate in the mitochondria. Phosphatidate cytidylyltransferase (L. major), encoded by TCDM_05799 or TCDM_11087.
- 0.01 CDP diacylglycerol L major + 0.01 Phosphatidylglycerol L major → 0.01 Cardiolipin L major + CMP + H+ in the mitochondria. Cardiolipin synthase (L. major), mitochondrial, encoded by TCDM_04741.
- 0.01 CDP diacylglycerol L major + Glycerol 3-phosphate → CMP + H+ + 0.01 Phosphatidylglycerophosphate L major in the mitochondria. CDPdiacylglycerol:sn-glycerol-3-phosphate 3-phosphatidyltransferase, encoded by TCDM_07999.
- H2O + 0.01 Phosphatidylglycerophosphate L major → 0.01 Phosphatidylglycerol L major + Phosphate in the mitochondria. Phosphatidylglycerol phosphate phosphatase A (L. major), mitochondrial, no gene assigned.
- CTP + Ethanolamine phosphate + H+ → CDPethanolamine + Diphosphate in the mitochondria. Ethanolamine-phosphate cytidylyltransferase, encoded by TCDM_04398.
- 0.01 1 2 Diacylglycerol L major + CDPethanolamine → CMP + H+ + 0.01 Phosphatidylethanolamine in the mitochondria. Ethanolaminephosphotransferase (L. major), encoded by TCDM_03477.
- 0.08 Alpha Linoyl CoA n C1839 12 15CoA + 0.08 Gamma Linoyl CoA n C1836 9 12CoA + Glycerol 3-phosphate + 0.29 Linoleoyl CoA n C1829 12CoA + 0.33 Oleoyl CoA n C1819CoA + 0.09 Palmitoyl-CoA (n-C16:0CoA) + 0.1 Stearyl CoA n C180CoA + 0.03 Tetradecanoyl-CoA (n-C14:0CoA) → 0.01 1 Acyl sn glycerol 3 phosphate L major + CoA in the mitochondria. Glycerol-3-phosphate acyltransferase (L. major), encoded by TCDM_09951.
- 0.01 1 Acyl sn glycerol 3 phosphate L major + 0.08 Alpha Linoyl CoA n C1839 12 15CoA + 0.08 Gamma Linoyl CoA n C1836 9 12CoA + 0.29 Linoleoyl CoA n C1829 12CoA + 0.33 Oleoyl CoA n C1819CoA + 0.09 Palmitoyl-CoA (n-C16:0CoA) + 0.1 Stearyl CoA n C180CoA + 0.03 Tetradecanoyl-CoA (n-C14:0CoA) → CoA + 0.01 Phosphatidate in the mitochondria. 1-acylglycerol-3-phosphate O-acyltransferase (L. major), encoded by TCDM_10920.
- 0.08 Alpha Linoyl CoA n C1839 12 15CoA + 0.08 Gamma Linoyl CoA n C1836 9 12CoA + Glycerol 3-phosphate + 0.29 Linoleoyl CoA n C1829 12CoA + 0.33 Oleoyl CoA n C1819CoA + 0.09 Palmitoyl-CoA (n-C16:0CoA) + 0.1 Stearyl CoA n C180CoA + 0.03 Tetradecanoyl-CoA (n-C14:0CoA) → 0.01 1 Acyl sn glycerol 3 phosphate L major + CoA in the cytosol. Glycerol-3-phosphate acyltransferase (L. major), encoded by TCDM_09951.
- 0.01 1 Acyl sn glycerol 3 phosphate L major + 0.08 Alpha Linoyl CoA n C1839 12 15CoA + 0.08 Gamma Linoyl CoA n C1836 9 12CoA + 0.29 Linoleoyl CoA n C1829 12CoA + 0.33 Oleoyl CoA n C1819CoA + 0.09 Palmitoyl-CoA (n-C16:0CoA) + 0.1 Stearyl CoA n C180CoA + 0.03 Tetradecanoyl-CoA (n-C14:0CoA) → CoA + 0.01 Phosphatidate in the cytosol. 1-acylglycerol-3-phosphate O-acyltransferase (L. major), encoded by TCDM_10920.
- CTP + H+ + 0.01 Phosphatidate → 0.01 CDP diacylglycerol L major + Diphosphate in the cytosol. Phosphatidate cytidylyltransferase (L. major), encoded by TCDM_05799 or TCDM_11087.
- ATP C10H12N5O13P3 + Ethanolamine → ADP C10H12N5O10P2 + Ethanolamine phosphate + H+ in the cytosol. Ethanolamine kinase, encoded by TCDM_08425.
- CTP + Ethanolamine phosphate + H+ → CDPethanolamine + Diphosphate in the cytosol. Ethanolamine-phosphate cytidylyltransferase, encoded by TCDM_04398.
- 0.01 1 2 Diacylglycerol L major + CDPethanolamine → CMP + H+ + 0.01 Phosphatidylethanolamine in the cytosol. Ethanolaminephosphotransferase (L. major), encoded by TCDM_03477.
- H+ + 0.01 Phosphatidylserine L major → CO2 + 0.01 Phosphatidylethanolamine in the mitochondria. Phosphatidylserine decarboxylase (L. major), encoded by TCDM_00004 or TCDM_00016.
- 0.08 Alpha Linoyl CoA n C1839 12 15CoA + Dihydroxyacetone phosphate + 0.08 Gamma Linoyl CoA n C1836 9 12CoA + 0.29 Linoleoyl CoA n C1829 12CoA + 0.33 Oleoyl CoA n C1819CoA + 0.09 Palmitoyl-CoA (n-C16:0CoA) + 0.1 Stearyl CoA n C180CoA + 0.03 Tetradecanoyl-CoA (n-C14:0CoA) → 0.01 Glycerone phosphate L major + CoA in the peroxisome/glyoxysome. Acyl-CoA:glycerone-phosphate O-acyltransferase, encoded by TCDM_03538.
- ATP C10H12N5O13P3 + Choline → ADP C10H12N5O10P2 + Choline phosphate + H+ in the cytosol. Choline kinase (EC 2.7.1.32), encoded by TCDM_04514.
- 0.01 1 2 Diacylglycerol L major + 0.08 Alpha Linoyl CoA n C1839 12 15CoA + 0.08 Gamma Linoyl CoA n C1836 9 12CoA + 0.29 Linoleoyl CoA n C1829 12CoA + 0.33 Oleoyl CoA n C1819CoA + 0.09 Palmitoyl-CoA (n-C16:0CoA) + 0.1 Stearyl CoA n C180CoA + 0.03 Tetradecanoyl-CoA (n-C14:0CoA) → CoA + 0.01 Triglyceride L major in the cytosol. Phospholipid:1,2-diacyl-sn-glycerol O-acyltransferase, encoded by TCDM_05768.
- H2O + 0.01 Triglyceride L major → 0.01 1 2 Diacylglycerol L major + 0.08 Alpha linolenic acid 183 + 0.08 Gamma linolenic acid 183 + H+ + 0.09 Hexadecanoate (n-C16:0) + 0.1 Octadecanoate (n-C18:0) + 0.33 Octadecenoate (n-C18:1) + 0.29 Octadecadienoate n C182 + 0.03 Tetradecanoate (n-C14:0) in the cytosol. Lipase, encoded by TCDM_04300 or TCDM_10538.
- 0.01 1 2 Diacylglycerol L major + H2O → 0.08 Alpha linolenic acid 183 + 0.08 Gamma linolenic acid 183 + H+ + 0.09 Hexadecanoate (n-C16:0) + 0.01 Monoacylglycerol L major + 0.1 Octadecanoate (n-C18:0) + 0.33 Octadecenoate (n-C18:1) + 0.29 Octadecadienoate n C182 + 0.03 Tetradecanoate (n-C14:0) in the cytosol. Lipase, encoded by TCDM_04300 or TCDM_10538.
- H2O + 0.01 Monoacylglycerol L major → 0.08 Alpha linolenic acid 183 + 0.08 Gamma linolenic acid 183 + Glycerol + H+ + 0.09 Hexadecanoate (n-C16:0) + 0.1 Octadecanoate (n-C18:0) + 0.33 Octadecenoate (n-C18:1) + 0.29 Octadecadienoate n C182 + 0.03 Tetradecanoate (n-C14:0) in the cytosol. Glycerol-ester acylhydrolase (monoacylglycerol lipase), encoded by TCDM_04835.